ORF61: innate immunity interactions
Curated in InnateDB. Organism: Mus musculus.

Complex of 291 interactors (physical association; G3bp1 rna, Mug1 rna, Sepsecs rna, Kif24 rna, Rtn3 rna, Tmem210 rna, Bpifb5 rna, Bcas1 rna, Mamld1 rna, 4933411K16Rik rna, Mfge8 rna, Tead3 rna, Cope rna, P4htm rna, Dnttip1 rna, Rab11fip2 rna, Dnajc10 rna, Src rna, Fbxo28 rna, Fstl4 rna, Mrpl15 rna, Zc3h10 rna, Mob3b rna, Mt4 rna, Bdkrb1 rna, Hmox1 rna, 6030452D12Rik rna, Ubr3 rna, Ikbke rna, Ctnna1 rna, Dcaf7 rna, Kndc1 rna, Camk1g rna, Dcaf5 rna, Hira rna, Ranbp2 rna, Kpnb1 rna, Mink1 rna, BC025446 rna, 1700019G17Rik rna, Ddx17 rna, Taar9 rna, Pgf rna, Mapk8ip2 rna, Rps2 rna, Slc25a4 rna, Chid1 rna, Slc25a1 rna, Pycrl rna, Tmprss3 rna, Gm6460 rna, Draxin rna, Tnxb rna, Fus rna, Rangap1 rna, Stk17b rna, Gtpbp6 rna, Fgfr4 rna, Miox rna, 2310061C15Rik rna, Tnrc6c rna, Nlrc5 rna, Epn1 rna, Dlst rna, Neu1 rna, Asb13 rna, Rere rna, Luc7l2 rna, Srsf1 rna, Ccnc rna, Ebf4 rna, Chd4 rna, Mknk2 rna, Hadh rna, Scarf2 rna, 2310036O22Rik rna, Acsf2 rna, Cxcr4 rna, Ddi2 rna, Mtch2 rna, Zfp692 rna, Ifngr2 rna, March6 rna, Rundc3a rna, Snhg3 rna, Kpna2 rna, Sox15 rna, BC005537 rna, Hdac10 rna, Pcsk7 rna, Npm3 rna, Pfkl rna, Gabarap rna, Serpina10 rna, Ddx51 rna, Sdk2 rna, Csnk1g2 rna, Pi4ka rna, Rnf115 rna, Sumo3 rna, Gnpat rna, Masp2 rna, Tbrg4 rna, Vamp2 rna, Sdf2l1 rna, Alg9 rna, Cth rna, Parvg rna, Tssk5 rna, Sh3rf1 rna, Zranb2 rna, Sec24c rna, Recql5 rna, Psmd6 rna, Parl rna, Rsl24d1 rna, Rnf5 rna, Mdn1 rna, Rab4b rna, Rexo1 rna, Thumpd3 rna, Atp13a2 rna, Pou2af1 rna, Timm23 rna, Chd3 rna, Tmbim6 rna, Ifrd2 rna, Srsf5 rna, Gnas rna, Smg5 rna, Hnrnpab rna, Mal rna, Pex19 rna, Srpr rna, Rnf4 rna, Olfr1163 rna, Traf2 rna, Bap1 rna, Aspa rna, Shisa5 rna, Acaca rna, Ddx50 rna, Olfr684 rna, Rbx1 rna, Coq6 rna, Dtnb rna, Eif4g1 rna, Morc2a rna, Opn5 rna, Anapc2 rna, Lrrc33 rna, Rabggtb rna, Pdia6 rna, Tcf3 rna, Glt8d1 rna, Wdr61 rna, Inhbb rna, Adnp2 rna, Ilf3 rna, Ubp1 rna, Ranbp3 rna, R3hdm1 rna, Mcm7 rna, Xrn2 rna, Hiat1 rna, Mcm4 rna, Pa2g4 rna, P2rx4 rna, Dand5 rna, Slc29a1 rna, Elovl1 rna, Ccna2 rna, Rbm38 rna, Dtymk rna, Appbp2 rna, ORF61 rna, Mef2d rna, Mkrn1 rna, Tkt rna, Ddx49 rna, Dgkz rna, Amy1 rna, Nat10 rna, Ankzf1 rna, Cabin1 rna, Ptp4a2 rna, Lactb2 rna, Pml rna, Imp3 rna, Polr2d rna, Bst2 rna, Emd rna, 2010204K13Rik rna, D4Wsu53e rna, Lrrc71 rna, Rcl1 rna, Arhgap23 rna, Ahcy rna, Bhlhe40 rna, Cyb5r1 rna, Bag3 rna, Ivns1abp rna, Lphn1 rna, Ak2 rna, Spcs3 rna, Tug1 rna, Nedd8 rna, B4galt1 rna, Pitpnm2 rna, 2410001C21Rik rna, Actc1 rna, Rasal1 rna, Rnf123 rna, TDPOZ1 rna, 1300001I01Rik rna, Xrcc6bp1 rna, Rer1 rna, Cyb5b rna, Pcnp rna, Stmn1 rna, Nup62 rna, Gna11 rna, Ncapd2 rna, Dpp7 rna, Vipas39 rna, Arfgap1 rna, Cd72 rna, Mll2 rna, Klhdc2 rna, Mll3 rna, Rmnd1 rna, 2810008D09Rik rna, Wdr77 rna, Slc35c2 rna, Tlk2 rna, Pdcd6 rna, Irf3 rna, Rgl2 rna, Rrnad1 rna, Clk1 rna, BC005624 rna, Zcchc17 rna, Fermt3 rna, Dync1li1 rna, Ing4 rna, Ace rna, Mettl22 rna, Tef rna, Dnaja3 rna, Pafah1b3 rna, Pdcd11 rna, Atp2a1 rna, Sall1 rna, Ctsa rna, Atg4d rna, Rbm6 rna, Slc25a12 rna, Psmb7 rna, Dctn2 rna, Ino80 rna, Chtop rna, Fbxl3 rna, Bmi1 rna, Csnk1d rna, Arl1 rna, Clcn4-2 rna, Tuba3a rna, Oxct1 rna, Trim25 rna, Tbc1d23 rna, Pnp rna, Mbtd1 rna, Trim11 rna, Akt3 rna, Kif1c rna, Prpsap1 rna, Smap2 rna, Larp1 rna, Olfr456 rna, Supt4h1 rna, Spata2 rna, Uhrf1bp1l rna, Sae1 rna). rna immunoprecipitation, B cell, spleen, PMID 23553835